enabled by agrn Drer
Organism: Danio rerio
Type: Gene Ontology causal activity model
Gene products: agrn

Activities:
1. activity of agrn [mutant phenotype: PMID 21308976]
   is causally upstream of or within retina layer formation [mutant phenotype: PMID 21308976]